# UDP-glucose 6-dehydrogenase (ugd, UniProt P76373)

Organism: Escherichia coli K-12
EC: 1.1.1.22
Copies in the complex: 2

## Reactions catalysed
Uridine diphosphate glucose + 2 NAD + Water => Uridine diphosphate glucuronic acid + 2 NADH + 3 Hydrogen Ion